Caption: Relationship between SESN2/System Xc-/GPX4 signaling pathway and ferroptosis in BMECs
Paper: Insights into the potential pathogenesis and therapeutic implications of ferroptosis in brain microvascular endothelial cells during stroke. Wenxiu Qin, et al. Front Immunol. 2026 Feb 26;17(NA). PMC12979111, F5
Pathway figure: Insights into the potential pathogenesis and therapeutic implications of ferroptosis in brain microvascular endothelial cells during stroke
